7,8-dihydroneopterin triphosphate biosynthesis in Thermodesulfovibrio yellowstonii (strain ATCC 51303 / DSM 11347 / YP87)

Class: Cofactor biosynthesis

Sub-pathway: 7,8-dihydroneopterin triphosphate from GTP
Step 1 of 1: GTP cyclohydrolase 1, gene folE (THEYE_A0673), UniProt B5YJV0, EC 3.5.4.16
  GTP + H2O = 7,8-dihydroneopterin 3'-triphosphate + formate + H(+) [RHEA:17473]
  Evidence for the pathway: by sequence model
